MNXR171930: reaction in the MetaNetX namespace

Reaction: a ribonucleotide in U6 snRNA (MNXM1091220) + S-adenosyl-L-methionine (MNXM1363767) = a 2'-O-methylribonucleotide in U6 snRNA (MNXM1091221) + S-adenosyl-L-homocysteine (MNXM1102167)
Not balanced or not checked.
Compounds:
- a ribonucleotide in U6 snRNA (MNXM1091220; rheaG:16262)
- S-adenosyl-L-methionine (MNXM1363767; chebi:59789), C15H23N6O5S, charge 1, SMILES C[S+](CC[C@H]([NH3+])C(=O)[O-])C[C@H]1O[C@@H](N2C=NC3=C2N=CN=C3N)[C@H](O)[C@@H]1O
- a 2'-O-methylribonucleotide in U6 snRNA (MNXM1091221; rheaG:16263)
- S-adenosyl-L-homocysteine (MNXM1102167; chebi:57856), C14H20N6O5S, charge 0, SMILES NC1=NC=NC2=C1N=CN2[C@@H]1O[C@H](CSCC[C@H]([NH3+])C(=O)[O-])[C@@H](O)[C@H]1O

The same reaction in each source database:
- Rhea 63088: a ribonucleotide in U6 snRNA + S-adenosyl-L-methionine = a 2'-O-methylribonucleotide in U6 snRNA + S-adenosyl-L-homocysteine + H(+)
